Hydroxytamoxifen (cpd03017) in ModelSEED biochemistry

formula C26H30NO2, charge 1, mass 388.0; SMILES CC/C(=C(\c1ccc(O)cc1)c1ccc(OCC[NH+](C)C)cc1)c1ccccc1; InChIKey TXUZVZSFRXZGTL-QPLCGJKRSA-O

Synonyms: 4-Hydroxytamoxifen; 4-hydroxytamoxifen; 4-monohydroxytamoxifen; afimoxifene

KEGG C05011; MetaCyc CPD-23694

Formed in:
- NADPH + O2 + H+ + Tamoxifen => H2O + NADP + Hydroxytamoxifen (rxn11795, EC 1.14.14.1)
- O2 + Tamoxifen + Reduced flavin <=> H2O + H+ + Hydroxytamoxifen + Flavin (rxn58011)
Consumed in:
- Hydroxytamoxifen => Endoxifen (rxn11797, EC 1.14.14.1)